Reaction: hexadecanoate (MNXM108) [side 1] = hexadecanoate (MNXM108) [side 2]
Mass and charge balanced. Transport between compartments.

The same reaction in each source database:
- BiGG: Hexadecanoate (n-C16:0) [model boundary] = Hexadecanoate (n-C16:0) [extracellular]
- BiGG: Hexadecanoate (n-C16:0) [cytosol] = Hexadecanoate (n-C16:0) [chloroplast]
- BiGG: Hexadecanoate (n-C16:0) [peroxisome] = Hexadecanoate (n-C16:0) [cytosol]
- BiGG: Hexadecanoate (n-C16:0) [cytosol] = Hexadecanoate (n-C16:0) [extracellular]
- BiGG: Hexadecanoate (n-C16:0) [cytosol] = Hexadecanoate (n-C16:0) [endoplasmic reticulum]
- BiGG: Hexadecanoate (n-C16:0) [periplasm] = Hexadecanoate (n-C16:0) [extracellular]
- BiGG: Hexadecanoate (n-C16:0) [s] = Hexadecanoate (n-C16:0) [chloroplast]
- BiGG: Hexadecanoate (n-C16:0) [model boundary] = Hexadecanoate (n-C16:0) [cytosol]
- BiGG: Hexadecanoate (n-C16:0) [endoplasmic reticulum] = Hexadecanoate (n-C16:0) [lysosome]
- BiGG: Hexadecanoate (n-C16:0) [cytosol] = Hexadecanoate (n-C16:0) [lysosome]
- Rhea: hexadecanoate(out) = hexadecanoate(in)
- SABIO-RK: Palmitate [inside] <=> Palmitate [outside]
- ModelSEED: Palmitate [inside] = Palmitate [outside]
- ModelSEED: Palmitate [outside] = Palmitate [inside]
- VMH: Hexadecanoate (n-C16:0) [endoplasmic reticulum] => Hexadecanoate (n-C16:0) [cytosol]
- VMH: Hexadecanoate (n-C16:0) [extracellular] => Hexadecanoate (n-C16:0) [periplasm]
- VMH: Hexadecanoate (n-C16:0) [extracellular] => Hexadecanoate (n-C16:0) [cytosol]
- VMH: Hexadecanoate (n-C16:0) [periplasm] => Hexadecanoate (n-C16:0) [cytosol]
- VMH: Hexadecanoate (n-C16:0) [peroxisome] => Hexadecanoate (n-C16:0) [cytosol]
- VMH: Hexadecanoate (n-C16:0) [lysosome] => Hexadecanoate (n-C16:0) [endoplasmic reticulum]
- VMH: Hexadecanoate (n-C16:0) [lysosome] => Hexadecanoate (n-C16:0) [cytosol]

Names: Hexadecanoate (n-C16:0) exchange; Fatty acid transport (16:0); Fatty acid peroxisomal transport; Hexadecanoate n C160 transport in via uniport; Palmitate ER export; Hexadecanoate transport via facilitated irreversible diffusion (extracellular to periplasm); Hexadecanoate (n-C16:0) transport, eyespot; Sink hdca; Transport Reaction; Transport reaction; HDCAtexi; Hexadecanoate (n-C16:0) transport in via uniport; Hexadecanoate transport via diffusion; Hexadecanoate transport via facilitated irreversible diffusion; Transport of fatty acids; fatty acid transport; TRANS-RXNAVI-26408.ce.brachyexp.PALMITATE_PALMITATE; fatty acid peroxisomal transport; FA160tp; R_TCP31

Source identifiers: BiGG EX_hdca_e, BiGG FA160h, BiGG FA160tp, BiGG HDCAt, BiGG HDCAter, BiGG HDCAtexi, BiGG HDCAts, BiGG SK_hdca_c, BiGG r0936, BiGG r0937, Rhea 45256, SABIO-RK 14165, ModelSEED rxn08704, ModelSEED rxn09676, ModelSEED rxn09848, ModelSEED rxn31182, VMH HDCAter, VMH HDCAtex, VMH HDCAtr, VMH HDCAtrpp, VMH HMR_9678, VMH r0936, VMH r0937
MetaNetX MNXR99101
